Drug: Pimecrolimus (JAN/USAN/INN)
KEGG drug D05480
Also called: Elidel (TN)

Properties:
* Formula: C43H68ClNO11
* Exact mass: 809.4481
* Mol weight: 810.45

Efficacy:
* Immunosuppressant, Calcineurin inhibitor

Diseases:
* Atopic dermatitis

Targets:
* PPP3C/PPP3R/CHP

Pathways of the targets:
* MAPK signaling pathway (hsa04010)
* Cellular senescence (hsa04218)
* Osteoclast differentiation (hsa04380)
* Natural killer cell mediated cytotoxicity (hsa04650)
* Th1 and Th2 cell differentiation (hsa04658)
* Th17 cell differentiation (hsa04659)
* T cell receptor signaling pathway (hsa04660)

Class:
* Immunological agent
* DG03129  Calcineurin inhibitor

Classification:
* Anatomical Therapeutic Chemical (ATC) classification > D DERMATOLOGICALS > D11 OTHER DERMATOLOGICAL PREPARATIONS > D11A OTHER DERMATOLOGICAL PREPARATIONS > D11AH Agents for dermatitis, excluding corticosteroids > D11AH02 Pimecrolimus
* USP drug classification > Dermatological Agents > Dermatitis and Pruitus Agents > Dermatitis and Pruitus Agents, Other > Pimecrolimus
* Drug groups > Immunological agent > DG03129  Calcineurin inhibitor
* Target-based classification of drugs > Enzymes > Hydrolases (EC3) > Phosphatases > PPP3C/PPP3R/CHP
* New drug approvals in the USA [br08319.html] > New molecular entities and new therapeutic biological products
* New drug approvals in the USA, Europe and Japan [br08328.html] > Approval dates by FDA, EMA and PMDA

Comment:
* Treatment of inflammatory skin disease
* ATC code: D11AH02
* Product: D05480<US>

Cross-references:
* CAS: 137071-32-0
* PubChem: 47207149
* LigandBox: D05480
* J-GLOBAL: J1.625.653F
